Curated chemical-gene interactions, Comparative Toxicogenomics Database (part 6 of 72)
Organism: Homo sapiens

- [Air Pollutants results in increased abundance of the compound] which results in increased expression of ARRB2 mRNA (PMID 37586242)
- ARRB2 protein promotes the reaction [the compound affects the localization of MAPK1 protein] (PMID 19337515)
- ARRB2 protein promotes the reaction [the compound affects the localization of MAPK3 protein modified form] (PMID 19337515)
- ARRB2 protein promotes the reaction [the compound results in increased expression of MMP1 mRNA polymorphism] (PMID 19337515)
- ARRB2 protein promotes the reaction [the compound results in increased secretion of MMP1 protein] (PMID 19337515)
- [Air Pollutants results in increased abundance of the compound analog] which results in decreased expression of ARRDC2 mRNA (PMID 38156290)
- [Air Pollutants results in increased abundance of the compound] which results in decreased expression of ARRDC2 mRNA (PMID 38156290)
- [Air Pollutants results in increased abundance of the compound] which results in decreased expression of ARRDC3 mRNA (PMID 37586242)
- [Air Pollutants results in increased abundance of the compound analog] which results in increased expression of ARRDC4 mRNA (PMID 38156290)
- [Air Pollutants results in increased abundance of the compound] which results in decreased expression of ARRDC4 mRNA (PMID 37586242)
- [Air Pollutants results in increased abundance of the compound] which results in increased expression of ARRDC4 mRNA (PMID 38156290)
- [Air Pollutants results in increased abundance of the compound analog] which results in increased expression of ARSI mRNA (PMID 38156290)
- [[Gasoline co-treated with 1-Butanol] results in increased abundance of [the compound co-treated with Polycyclic Aromatic Hydrocarbons]] which results in increased expression of ARSI mRNA (PMID 29432896)
- [Air Pollutants results in increased abundance of the compound] which results in decreased expression of ARSJ mRNA (PMID 37586242)
- [Air Pollutants results in increased abundance of the compound analog] which results in increased expression of ARTN mRNA (PMID 38156290)
- [Air Pollutants results in increased abundance of the compound] which results in increased expression of ARTN mRNA (PMID 37586242, 38156290)
- [[Gasoline co-treated with 1-Butanol] results in increased abundance of [the compound co-treated with Polycyclic Aromatic Hydrocarbons]] which results in increased expression of ARTN mRNA (PMID 29432896)
- [[Gasoline co-treated with Ethanol] results in increased abundance of [the compound co-treated with Polycyclic Aromatic Hydrocarbons]] which results in increased expression of ARTN mRNA (PMID 29432896)
- [Gasoline results in increased abundance of [the compound co-treated with Polycyclic Aromatic Hydrocarbons]] which results in increased expression of ARTN mRNA (PMID 29432896)
- N-(2-(3H-indol-3-yl)ethyl)-9-isopropyl-2-(5-methyl-3-pyridyl)purin-6-amine inhibits the reaction [the compound results in increased expression of ARTN] (PMID 27869817)
- [Vehicle Emissions results in increased abundance of the compound] which results in increased expression of ARTN mRNA (PMID 38156290)
- [Vehicle Emissions results in increased abundance of the compound] which results in increased expression of ASAH1 mRNA (PMID 36877189)
- [[Vehicle Emissions results in increased abundance of the compound] which co-treated with Allergens] results in decreased expression of ASAH2 mRNA (PMID 38851342)
- [Air Pollutants results in increased abundance of the compound analog] which results in increased expression of ASAH2B mRNA (PMID 38156290)
- [Vehicle Emissions results in increased abundance of the compound] which results in increased expression of ASAP1 mRNA (PMID 36877189)
- [Air Pollutants results in increased abundance of the compound] which results in decreased expression of ASAP2 mRNA (PMID 37586242)
- [Air Pollutants results in increased abundance of the compound analog] which results in increased expression of ASB1 mRNA (PMID 38156290)
- [Air Pollutants results in increased abundance of the compound] which results in increased expression of ASB1 mRNA (PMID 38156290)
- [Air Pollutants results in increased abundance of the compound] which results in decreased expression of ASB13 mRNA (PMID 37586242)
- [Air Pollutants results in increased abundance of the compound] which results in decreased expression of ASB8 mRNA (PMID 37586242)
- [Air Pollutants results in increased abundance of the compound analog] which results in decreased expression of ASB9 mRNA (PMID 38156290)
- [Air Pollutants results in increased abundance of the compound] which results in decreased expression of ASB9 mRNA (PMID 38156290)
- [Air Pollutants results in increased abundance of the compound] which results in decreased expression of ASCC1 mRNA (PMID 37586242)
- [Vehicle Emissions results in increased abundance of the compound] which results in decreased expression of ASCC1 mRNA (PMID 36877189)
- [Air Pollutants results in increased abundance of the compound] which results in increased expression of ASCC2 mRNA (PMID 38200189)
- [Air Pollutants results in increased abundance of the compound] which results in increased expression of ASCL2 mRNA (PMID 37586242)
- [Air Pollutants results in increased abundance of the compound] which results in decreased expression of ASF1A mRNA (PMID 37586242)
- [Vehicle Emissions results in increased abundance of the compound] which results in increased expression of ASH1L mRNA (PMID 36877189)
- [Air Pollutants results in increased abundance of the compound] which results in decreased expression of ASIC1 mRNA (PMID 38156290)
- [Air Pollutants results in increased abundance of the compound analog] which results in increased expression of ASNS mRNA (PMID 38156290)
- [Air Pollutants results in increased abundance of the compound] which results in increased expression of ASNS mRNA (PMID 38156290)
- [[Gasoline co-treated with 1-Butanol] results in increased abundance of [the compound co-treated with Polycyclic Aromatic Hydrocarbons]] which results in increased expression of ASNS mRNA (PMID 29432896)
- [[Gasoline co-treated with Ethanol] results in increased abundance of [the compound co-treated with Polycyclic Aromatic Hydrocarbons]] which results in increased expression of ASNS mRNA (PMID 29432896)
- [Gasoline results in increased abundance of [the compound co-treated with Polycyclic Aromatic Hydrocarbons]] which results in increased expression of ASNS mRNA (PMID 29432896)
- [Vehicle Emissions results in increased abundance of the compound] which results in decreased expression of ASNS mRNA (PMID 36877189)
- [Air Pollutants results in increased abundance of the compound] which results in decreased expression of ASNSD1 mRNA (PMID 37586242)
- [Air Pollutants results in increased abundance of the compound] which results in decreased expression of ASPM mRNA (PMID 38156290)
- [[Gasoline co-treated with Ethanol] results in increased abundance of [the compound co-treated with Polycyclic Aromatic Hydrocarbons]] which results in decreased expression of ASPM mRNA (PMID 29432896)
- [Gasoline results in increased abundance of [the compound co-treated with Polycyclic Aromatic Hydrocarbons]] which results in decreased expression of ASPM mRNA (PMID 29432896)
- [Air Pollutants results in increased abundance of the compound] which results in increased expression of ASPSCR1 mRNA (PMID 37586242)
- [[Gasoline co-treated with 1-Butanol] results in increased abundance of [the compound co-treated with Polycyclic Aromatic Hydrocarbons]] which results in increased expression of ASS1 mRNA (PMID 29432896)
- [[Gasoline co-treated with Ethanol] results in increased abundance of [the compound co-treated with Polycyclic Aromatic Hydrocarbons]] which results in increased expression of ASS1 mRNA (PMID 29432896)
- [Gasoline results in increased abundance of [the compound co-treated with Polycyclic Aromatic Hydrocarbons]] which results in increased expression of ASS1 mRNA (PMID 29432896)
- [Vehicle Emissions results in increased abundance of the compound] which results in increased expression of ASS1 mRNA (PMID 38156290)
- [[Gasoline co-treated with 1-Butanol] results in increased abundance of [the compound co-treated with Polycyclic Aromatic Hydrocarbons]] which results in increased expression of ASS1P11 mRNA (PMID 29432896)
- [Air Pollutants results in increased abundance of the compound] which results in decreased expression of ATAD1 mRNA (PMID 37586242)
- [Air Pollutants results in increased abundance of the compound] which results in decreased expression of ATAD3B mRNA (PMID 38156290)
- [Air Pollutants results in increased abundance of the compound] which results in increased expression of ATAD3C mRNA (PMID 37586242)
- [Air Pollutants results in increased abundance of the compound] which results in decreased expression of ATF1 mRNA (PMID 37586242)
- MAP2K4 mutant form inhibits the reaction [the compound analog results in increased phosphorylation of ATF2 protein] (PMID 24910982)
- [Air Pollutants results in increased abundance of the compound analog] which results in increased expression of ATF3 mRNA (PMID 38156290)
- [Air Pollutants results in increased abundance of the compound] which results in increased expression of ATF3 mRNA (PMID 37586242, 38156290)
- [Gasoline results in increased abundance of [the compound co-treated with Polycyclic Aromatic Hydrocarbons]] which results in increased expression of ATF3 mRNA (PMID 29432896)
- Polymyxin B promotes the reaction [the compound results in increased expression of ATF3 mRNA] (PMID 21652769)
- [[Gasoline co-treated with Ethanol] results in increased abundance of [the compound co-treated with Polycyclic Aromatic Hydrocarbons]] which results in increased expression of ATF4 mRNA (PMID 29432896)
- [Gasoline results in increased abundance of [the compound co-treated with Polycyclic Aromatic Hydrocarbons]] which results in increased expression of ATF4 mRNA (PMID 29432896)
- oxidized-L-alpha-1-palmitoyl-2-arachidonoyl-sn-glycero-3-phosphorylcholine promotes the reaction [the compound affects the expression of ATF4 mRNA] (PMID 17655762)
- the compound promotes the reaction [oxidized-L-alpha-1-palmitoyl-2-arachidonoyl-sn-glycero-3-phosphorylcholine affects the expression of ATF4 mRNA] (PMID 17655762)
- hyperoside inhibits the reaction [the compound results in increased cleavage of ATF6 protein] (PMID 38848825)
- [Vehicle Emissions results in increased abundance of the compound] which results in increased expression of ATF6 mRNA (PMID 36877189)
- [Air Pollutants results in increased abundance of the compound] which results in increased expression of ATF6B mRNA (PMID 37586242)
- [Vehicle Emissions results in increased abundance of the compound] which results in increased expression of ATF7 mRNA (PMID 36877189)
- [Vehicle Emissions results in increased abundance of the compound] which results in increased expression of ATF7IP mRNA (PMID 36877189)
- [Air Pollutants results in increased abundance of the compound] which results in increased expression of ATG101 mRNA (PMID 38156290)
- [Air Pollutants results in increased abundance of the compound] which results in decreased expression of ATG12 mRNA (PMID 37586242)
- [Vehicle Emissions results in increased abundance of the compound] which results in decreased expression of ATG12 mRNA (PMID 36877189)
- [Vehicle Emissions results in increased abundance of the compound] which results in increased expression of ATG12 protein (PMID 28013216)
- [Air Pollutants results in increased abundance of the compound] which results in increased expression of ATG16L2 mRNA (PMID 37586242)
- [Air Pollutants results in increased abundance of the compound] which results in decreased expression of ATG4A mRNA (PMID 37586242)
- [Air Pollutants results in increased abundance of the compound analog] which results in decreased expression of ATG4D mRNA (PMID 38156290)
- 3-methyladenine inhibits the reaction [the compound results in increased expression of ATG5 protein] (PMID 29781141)
- Resveratrol inhibits the reaction [the compound results in increased expression of ATG5 mRNA] (PMID 29781141)
- Resveratrol inhibits the reaction [the compound results in increased expression of ATG5 protein] (PMID 29781141)
- Sirolimus inhibits the reaction [Resveratrol inhibits the reaction [the compound results in increased expression of ATG5 protein]] (PMID 29781141)
- [Vehicle Emissions results in increased abundance of the compound] which results in increased expression of ATG5 protein (PMID 28013216)
- 2-methyl-2H-pyrazole-3-carboxylic acid (2-methyl-4-o-tolylazophenyl)amide inhibits the reaction [the compound results in decreased expression of ATG9B mRNA] (PMID 28655636)
- [Air Pollutants results in increased abundance of the compound] which results in increased expression of ATG9B mRNA (PMID 37586242)
- [Air Pollutants results in increased abundance of the compound] which results in decreased expression of ATL1 mRNA (PMID 37586242)
- [Air Pollutants results in increased abundance of the compound] which results in decreased expression of ATM mRNA (PMID 26298100)
- ATM protein affects the reaction [the compound results in increased expression of and results in increased ubiquitination of FANCD2 protein] (PMID 37483094)
- ATM protein affects the reaction [the compound results in increased expression of and results in increased ubiquitination of FANCI protein] (PMID 37483094)
- ATM protein affects the reaction [the compound results in increased expression of CXCL2 mRNA] (PMID 37483094)
- ATM protein affects the reaction [the compound results in increased expression of CXCL8 mRNA] (PMID 37483094)
- ATM protein affects the susceptibility to the compound (PMID 37483094)
- [CFTR protein mutant form results in increased susceptibility to the compound] which results in increased expression of ATM mRNA (PMID 33206642)
- [Air Pollutants results in increased abundance of the compound] which results in increased expression of ATN1 mRNA (PMID 37586242)
- [Air Pollutants results in increased abundance of the compound analog] which results in decreased expression of ATOH8 mRNA (PMID 38156290)
- [Air Pollutants results in increased abundance of the compound] which results in decreased expression of ATOH8 mRNA (PMID 38156290)
- [Vehicle Emissions results in increased abundance of the compound] which results in increased expression of ATOSB mRNA (PMID 36877189)
- [Air Pollutants results in increased abundance of the compound] which results in decreased expression of ATOX1 mRNA (PMID 38156290)
- [Air Pollutants results in increased abundance of the compound] which results in decreased expression of ATP10D mRNA (PMID 37586242)
- [Air Pollutants results in increased abundance of the compound] which affects the expression of ATP11A mRNA (PMID 35248564)
- [Air Pollutants results in increased abundance of the compound] which results in increased expression of ATP11A mRNA (PMID 37586242)
- [Air Pollutants results in increased abundance of the compound] which results in decreased expression of ATP13A1 mRNA (PMID 38156290)
- [Air Pollutants results in increased abundance of the compound] which results in increased expression of ATP1A3 mRNA (PMID 37586242)
- [Air Pollutants results in increased abundance of [the compound co-treated with Nitrogen Dioxide]] which affects the expression of ATP1B1 mRNA (PMID 35091019)
- [[Gasoline co-treated with Ethanol] results in increased abundance of [the compound co-treated with Polycyclic Aromatic Hydrocarbons]] which results in decreased expression of ATP1B1 mRNA (PMID 29432896)
- [Gasoline results in increased abundance of [the compound co-treated with Polycyclic Aromatic Hydrocarbons]] which results in decreased expression of ATP1B1 mRNA (PMID 29432896)
- [[Gasoline co-treated with 1-Butanol] results in increased abundance of [the compound co-treated with Polycyclic Aromatic Hydrocarbons]] which results in increased expression of ATP2A2 mRNA (PMID 29432896)
- [Gasoline results in increased abundance of [the compound co-treated with Polycyclic Aromatic Hydrocarbons]] which results in increased expression of ATP2A2 mRNA (PMID 29432896)
- oxidized-L-alpha-1-palmitoyl-2-arachidonoyl-sn-glycero-3-phosphorylcholine promotes the reaction [the compound affects the expression of ATP2A2 mRNA] (PMID 17655762)
- the compound promotes the reaction [oxidized-L-alpha-1-palmitoyl-2-arachidonoyl-sn-glycero-3-phosphorylcholine affects the expression of ATP2A2 mRNA] (PMID 17655762)
- [Air Pollutants results in increased abundance of the compound] which results in increased expression of ATP2A3 mRNA (PMID 37586242)
- [Air Pollutants results in increased abundance of the compound analog] which results in increased expression of ATP2B1 mRNA (PMID 38156290)
- [Air Pollutants results in increased abundance of the compound] which results in decreased expression of ATP2B1 mRNA (PMID 37586242)
- [Air Pollutants results in increased abundance of the compound] which results in increased expression of ATP2B1 mRNA (PMID 38156290)
- [Air Pollutants results in increased abundance of the compound analog] which results in decreased expression of ATP2B4 mRNA (PMID 38156290)
- [Air Pollutants results in increased abundance of the compound] which results in decreased expression of ATP2B4 mRNA (PMID 38156290)
- [[Gasoline co-treated with 1-Butanol] results in increased abundance of [the compound co-treated with Polycyclic Aromatic Hydrocarbons]] which results in increased expression of ATP2B4 mRNA (PMID 29432896)
- [Air Pollutants results in increased abundance of the compound] which results in decreased expression of ATP2C1 mRNA (PMID 37586242)
- [Air Pollutants results in increased abundance of the compound] which results in decreased expression of ATP5F1A mRNA (PMID 38156290)
- [Air Pollutants results in increased abundance of the compound] which results in decreased expression of ATP5F1B mRNA (PMID 37586242)
- [Air Pollutants results in increased abundance of the compound analog] which results in decreased expression of ATP5F1D mRNA (PMID 38156290)
- [Air Pollutants results in increased abundance of the compound] which results in decreased expression of ATP5F1D mRNA (PMID 38156290)
- [[Gasoline co-treated with isobutyl alcohol] results in increased abundance of [the compound co-treated with Polycyclic Aromatic Hydrocarbons]] which results in decreased expression of ATP5F1EP2 mRNA (PMID 29432896)
- [Air Pollutants results in increased abundance of the compound] which results in decreased expression of ATP5IF1 mRNA (PMID 37586242)
- [Air Pollutants results in increased abundance of the compound] which results in decreased expression of ATP5MC1 mRNA (PMID 38156290)
- [Air Pollutants results in increased abundance of the compound] which affects the methylation of ATP5MC2 gene (PMID 35835166)
- [Air Pollutants results in increased abundance of the compound] which results in decreased expression of ATP5MC3 mRNA (PMID 37586242, 38156290)
- [Air Pollutants results in increased abundance of the compound] which results in decreased expression of ATP5ME mRNA (PMID 38156290)
- [Air Pollutants results in increased abundance of the compound] which results in decreased expression of ATP5MF mRNA (PMID 38156290)
- [[Gasoline co-treated with isobutyl alcohol] results in increased abundance of [the compound co-treated with Polycyclic Aromatic Hydrocarbons]] which results in decreased expression of ATP5MG mRNA (PMID 29432896)
- [Gasoline results in increased abundance of [the compound co-treated with Polycyclic Aromatic Hydrocarbons]] which results in decreased expression of ATP5MG mRNA (PMID 29432896)
- [[Gasoline co-treated with 1-Butanol] results in increased abundance of [the compound co-treated with Polycyclic Aromatic Hydrocarbons]] which results in decreased expression of ATP5MJ mRNA (PMID 29432896)
- [Air Pollutants results in increased abundance of the compound] which results in decreased expression of ATP5PB mRNA (PMID 37586242)
- [[Gasoline co-treated with Ethanol] results in increased abundance of [the compound co-treated with Polycyclic Aromatic Hydrocarbons]] which results in decreased expression of ATP5PD mRNA (PMID 29432896)
- [Air Pollutants results in increased abundance of the compound] which results in decreased expression of ATP5PF mRNA (PMID 37586242)
- [[Gasoline co-treated with isobutyl alcohol] results in increased abundance of [the compound co-treated with Polycyclic Aromatic Hydrocarbons]] which results in decreased expression of ATP5PF mRNA (PMID 29432896)
- [Air Pollutants results in increased abundance of the compound] which results in decreased expression of ATP6 mRNA (PMID 38156290, 38200189)
- [Air Pollutants results in increased abundance of the compound] which results in increased mutagenesis of ATP6 gene (PMID 34785263)
- [Air Pollutants results in increased abundance of the compound] which results in decreased expression of ATP6AP1-DT mRNA (PMID 38200189)
- [Vehicle Emissions results in increased abundance of the compound] which results in decreased expression of ATP6AP2 mRNA (PMID 36877189)
- [Air Pollutants results in increased abundance of the compound] which results in increased expression of ATP6V0A2 mRNA (PMID 38156290)
- [Air Pollutants results in increased abundance of the compound] which results in decreased expression of ATP6V0A4 mRNA (PMID 38156290)
- [Air Pollutants results in increased abundance of the compound] which results in decreased expression of ATP6V0B mRNA (PMID 37586242)
- [[Gasoline co-treated with Ethanol] results in increased abundance of [the compound co-treated with Polycyclic Aromatic Hydrocarbons]] which results in increased expression of ATP6V0B mRNA (PMID 29432896)
- [[Gasoline co-treated with isobutyl alcohol] results in increased abundance of [the compound co-treated with Polycyclic Aromatic Hydrocarbons]] which results in increased expression of ATP6V0B mRNA (PMID 29432896)
- [Gasoline results in increased abundance of [the compound co-treated with Polycyclic Aromatic Hydrocarbons]] which results in increased expression of ATP6V0B mRNA (PMID 29432896)
- [Air Pollutants results in increased abundance of the compound] which results in increased expression of ATP6V0C mRNA (PMID 38200189)
- [[Gasoline co-treated with 1-Butanol] results in increased abundance of [the compound co-treated with Polycyclic Aromatic Hydrocarbons]] which results in increased expression of ATP6V0C mRNA (PMID 29432896)
- [Air Pollutants results in increased abundance of the compound] which results in decreased expression of ATP6V0E1 mRNA (PMID 37586242)
- [[Gasoline co-treated with isobutyl alcohol] results in increased abundance of [the compound co-treated with Polycyclic Aromatic Hydrocarbons]] which results in decreased expression of ATP6V0E1 mRNA (PMID 29432896)
- [Vehicle Emissions results in increased abundance of the compound] which results in increased expression of ATP6V1B1 mRNA (PMID 36877189)
- [Air Pollutants results in increased abundance of the compound] which results in decreased expression of ATP6V1B2 mRNA (PMID 37586242)
- [Air Pollutants results in increased abundance of the compound] which results in decreased expression of ATP6V1D mRNA (PMID 37586242)
- [Air Pollutants results in increased abundance of the compound] which results in decreased expression of ATP6V1G1 mRNA (PMID 37586242)
- [Vehicle Emissions results in increased abundance of the compound] which results in decreased expression of ATP7B mRNA (PMID 36877189)
- [Air Pollutants results in increased abundance of the compound] which results in decreased expression of ATP8 mRNA (PMID 38156290, 38200189)
- [Air Pollutants results in increased abundance of the compound] which results in increased mutagenesis of ATP8 gene (PMID 34785263)
- [Air Pollutants results in increased abundance of the compound] which results in decreased expression of ATP8A1 mRNA (PMID 38156290)
- [Air Pollutants results in increased abundance of the compound] which results in decreased expression of ATP8B1 mRNA (PMID 37586242, 38156290)
- [Air Pollutants results in increased abundance of the compound] which results in decreased expression of ATP8B1-AS1 mRNA (PMID 38156290)
- [[Gasoline co-treated with isobutyl alcohol] results in increased abundance of [the compound co-treated with Polycyclic Aromatic Hydrocarbons]] which results in decreased expression of ATP8B2 mRNA (PMID 29432896)
- [Air Pollutants results in increased abundance of the compound] which results in decreased expression of ATP8B3 mRNA (PMID 38156290)
- [Air Pollutants results in increased abundance of the compound analog] which results in increased expression of ATP9A mRNA (PMID 38156290)
- [Air Pollutants results in increased abundance of the compound] which results in increased expression of ATP9A mRNA (PMID 38156290)
- [[Gasoline co-treated with 1-Butanol] results in increased abundance of [the compound co-treated with Polycyclic Aromatic Hydrocarbons]] which results in increased expression of ATP9A mRNA (PMID 29432896)
- [[Gasoline co-treated with isobutyl alcohol] results in increased abundance of [the compound co-treated with Polycyclic Aromatic Hydrocarbons]] which results in increased expression of ATP9A mRNA (PMID 29432896)
- [Gasoline results in increased abundance of [the compound co-treated with Polycyclic Aromatic Hydrocarbons]] which results in increased expression of ATP9A mRNA (PMID 29432896)
- [Vehicle Emissions results in increased abundance of the compound] which results in increased expression of ATP9A mRNA (PMID 36877189)
- [Air Pollutants results in increased abundance of the compound] which results in decreased expression of ATPAF1 mRNA (PMID 37586242)
- [[Gasoline co-treated with 1-Butanol] results in increased abundance of [the compound co-treated with Polycyclic Aromatic Hydrocarbons]] which results in decreased expression of ATPAF1 mRNA (PMID 29432896)
- [Air Pollutants results in increased abundance of the compound] which results in decreased expression of ATR mRNA (PMID 37586242)
- [Air Pollutants results in increased abundance of the compound] which results in decreased expression of ATRAID mRNA (PMID 37586242)
- [Vehicle Emissions results in increased abundance of the compound] which results in increased expression of ATRX mRNA (PMID 36877189)
- [Air Pollutants results in increased abundance of the compound] which results in decreased expression of ATXN1L mRNA (PMID 37586242)
- [Vehicle Emissions results in increased abundance of the compound] which results in decreased expression of ATXN2 mRNA (PMID 36877189)
- [Air Pollutants results in increased abundance of the compound] which results in decreased expression of ATXN2-AS mRNA (PMID 38200189)
- [Air Pollutants results in increased abundance of the compound] which results in increased expression of ATXN2L mRNA (PMID 37586242)
- [Vehicle Emissions results in increased abundance of the compound] which affects the expression of ATXN2L mRNA (PMID 36877189)
- [Gasoline results in increased abundance of [the compound co-treated with Polycyclic Aromatic Hydrocarbons]] which results in increased expression of ATXN7L3 mRNA (PMID 29432896)
- [Vehicle Emissions results in increased abundance of the compound] which results in decreased expression of ATXN7L3 mRNA (PMID 36877189)
- [Air Pollutants results in increased abundance of the compound] which results in decreased expression of AUH mRNA (PMID 37586242)
- [Air Pollutants results in increased abundance of the compound] which results in decreased expression of AURKA mRNA (PMID 37586242, 38156290)
- 2-methyl-2H-pyrazole-3-carboxylic acid (2-methyl-4-o-tolylazophenyl)amide inhibits the reaction [the compound results in decreased expression of AURKB mRNA] (PMID 28655636)
- the compound results in decreased phosphorylation of and results in decreased activity of AURKB protein (PMID 37586242)
- [Air Pollutants results in increased abundance of the compound analog] which results in increased expression of AVEN mRNA (PMID 38156290)
- [Air Pollutants results in increased abundance of the compound] which results in decreased expression of AVEN mRNA (PMID 37586242)
- [Air Pollutants results in increased abundance of the compound] which results in increased expression of AVEN mRNA (PMID 38156290)
- [Air Pollutants results in increased abundance of the compound] which results in increased expression of AVP mRNA (PMID 37586242)
- [Gasoline results in increased abundance of [the compound co-treated with Polycyclic Aromatic Hydrocarbons]] which results in decreased expression of AVPI1 mRNA (PMID 29432896)
- [[Gasoline co-treated with 1-Butanol] results in increased abundance of [the compound co-treated with Polycyclic Aromatic Hydrocarbons]] which results in increased expression of AXIN1 mRNA (PMID 29432896)
- [Air Pollutants results in increased abundance of the compound] which results in increased expression of AZGP1 mRNA (PMID 37586242)
- [Air Pollutants results in increased abundance of the compound] which results in decreased expression of AZI2 mRNA (PMID 37586242)
- [Air Pollutants results in increased abundance of the compound] which results in decreased expression of AZIN1 mRNA (PMID 37586242)
- [Air Pollutants results in increased abundance of the compound] which results in decreased expression of B2M mRNA (PMID 38200189)
- [Air Pollutants results in increased abundance of the compound analog] which results in increased expression of B3GALNT1 mRNA (PMID 38156290)
- [Air Pollutants results in increased abundance of the compound] which results in decreased expression of B3GALNT1 mRNA (PMID 37586242)
- [Air Pollutants results in increased abundance of the compound] which results in increased expression of B3GALNT1 mRNA (PMID 38156290)
- [Air Pollutants results in increased abundance of the compound analog] which results in decreased expression of B3GALT4 mRNA (PMID 38156290)
- [Air Pollutants results in increased abundance of the compound] which results in decreased expression of B3GALT4 mRNA (PMID 38156290)

Compound: Particulate Matter (MeSH D052638)
